Organism: Homo sapiens
Category: Metabolite Pathway / Metabolic

Summary:
Pentosan polysulfate is a drug that is not metabolized by the human body as determined by current research and biotransformer analysis. Pentosan polysulfate passes through the liver and is then excreted from the body mainly through the kidney.

Proteins:
Solute carrier organic anion transporter family member 1B1 (SLCO1B1, Q9Y6L6)

Compounds and other labels in the diagram:
Liver; Pentosan Polysulfate

References:
PMID 29126136, PMID 10358072, PMID 10601278, PMID 10644574

Pathway: Pentosan polysulfate Drug Metabolism (SMP0130719, PW132387)